MNXR198816: FAD diphosphatase

Reaction: FMN + 2 H(+) + AMP = FAD + H2O
Mass and charge balanced.
Compounds:
- FMN (MNXM1364147; chebi:17621), C17H21N4O9P, charge 0, SMILES CC1=C(C)C=C2C(=C1)N=C1C(=O)NC(=O)N=C1N2C[C@H](O)[C@H](O)[C@H](O)COP(=O)(O)O
- H(+) (MNXM1; mnx:PROTON), H, charge 1, SMILES [H+]
- AMP (MNXM728294; chebi:456215), C10H12N5O7P, charge -2, SMILES NC1=NC=NC2=C1N=CN2[C@@H]1O[C@H](COP(=O)([O-])[O-])[C@@H](O)[C@H]1O
- FAD (MNXM1364149; chebi:57692), C27H33N9O15P2, charge 0, SMILES CC1=CC2=C(C=C1C)N(C[C@H](O)[C@H](O)[C@H](O)COP(=O)(O)OP(=O)(O)OC[C@H]1O[C@@H](N3C=NC4=C3N=CN=C4N)[C@H](O)[C@@H]1O)C1=NC(=O)NC(=O)C1=N2
- H2O (WATER; mnx:WATER), H2O, charge 0, SMILES [H]O[H]
EC numbers: 3.6.1.18 (FAD diphosphatase); 3.6.1.9 (nucleotide diphosphatase)

The same reaction in each source database:
- BiGG FADDP (FAD diphosphatase): AMP C10H12N5O7P + FMN C17H19N4O9P + 2 H+ = Flavin adenine dinucleotide oxidized + H2O H2O
- BiGG FADDP_h (FAD diphosphatase): AMP C10H12N5O7P + 2 H+ + FMN C17H19N4O9P = Flavin adenine dinucleotide oxidized + H2O H2O
- BiGG FADDPle (FAD diphosphatase): AMP C10H12N5O7P + 2 H+ + FMN C17H19N4O9P = H2O H2O + Flavin adenine dinucleotide oxidized
- KEGG R00160 (FAD nucleotidohydrolase): FAD + H2O <=> AMP + FMN
- SABIO-RK 718: H2O + FAD = AMP + Riboflavin-5-phosphate
- ModelSEED rxn00121 (FAD nucleotidohydrolase; FAD diphosphatase; FAD pyrophosphatase; R00160; flavin adenine dinucleotide pyrophosphatase; flavine adenine dinucleotide pyrophosphatase; riboflavin adenine dinucleotide pyrophosphatase; riboflavine adenine dinucleotide pyrophosphatase): H2O + FAD = AMP + FMN + 2 H+
- ModelSEED rxn33436 (FAD pyrophosphatase; FAD diphosphatase; FAD nucleotidohydrolase; flavin adenine dinucleotide pyrophosphatase; flavine adenine dinucleotide pyrophosphatase; riboflavin adenine dinucleotide pyrophosphatase; riboflavine adenine dinucleotide pyrophosphatase; rxn285_p): H2O + FAD = AMP + FMN + 2 H+
- VMH FADDP: Water + Flavin adenine dinucleotide oxidized => 2 h + FMN + AMP
- VMH FADDPle: Water + Flavin adenine dinucleotide oxidized => 2 h + AMP + FMN
